phosphatidylglycerophosphatase B
KEGG ortholog K01096
Symbol: pgpB
EC: 3.1.3.27, 3.6.1.75, 3.1.3.4, 3.6.1.27

[Reactions catalysed]
Phosphatidylglycerophosphate + H2O <=> Phosphatidylglycerol + Orthophosphate (R02029)

[Pathways]
Glycerophospholipid metabolism (map00564)
Metabolic pathways (map01100)

[Functional classification]
Enzymes > 3. Hydrolases > 3.1  Acting on ester bonds > 3.1.3  Phosphoric-monoester hydrolases > 3.1.3.4  phosphatidate phosphatase
Enzymes > 3. Hydrolases > 3.1  Acting on ester bonds > 3.1.3  Phosphoric-monoester hydrolases > 3.1.3.27  phosphatidylglycerophosphatase
Enzymes > 3. Hydrolases > 3.6  Acting on acid anhydrides > 3.6.1  In phosphorus-containing anhydrides > 3.6.1.27  undecaprenyl-diphosphate phosphatase
Enzymes > 3. Hydrolases > 3.6  Acting on acid anhydrides > 3.6.1  In phosphorus-containing anhydrides > 3.6.1.75  diacylglycerol diphosphate phosphatase

[Genes in model organisms]
Escherichia coli K-12 MG1655: pgpB

[Cross-references]
COG: COG0671
GO: 0008962 0000810 0008195 0050380

[References]
Lu YH et al. Three phosphatidylglycerol-phosphate phosphatases in the inner membrane of Escherichia coli. J Biol Chem 286:5506-18 (2011) doi:10.1074/jbc.M110.199265
